A compound

[Properties]
- Formula: C9H7NO
- Exact mass: 145.0528
- Mol weight: 145.16

[Reactions]
- 3-Methyloxindole + NADP+ <=> this compound + NADPH + H+ (R03930, EC 1.3.1.17)

This compound is 3-Methyleneoxindole.
KEGG compound C02796

[Cross-references]
- CAS: 1861-29-6
- PubChem: 5746
- ChEBI: 17920
- J-GLOBAL: J1.351.662F
